A compound

## Properties
Formula: C25H33O8. Na
Exact mass: 484.2073
Mol weight: 484.51

This compound is Hydrocortisone sodium succinate.
KEGG compound C08178

## Comment
Same as: D00978

## Cross-references
CAS: 125-04-2
PubChem: 10378
ChEBI: 5782
NIKKAJI: J5.365A
